Organism: Homo sapiens

Receptors in cell-cell communication lists:
1. AMFR (E3 ubiquitin-protein ligase AMFR): listed by Baccin 2019 (via LIANA), CellTalkDB, Cellinker (via LIANA), ConnectomeDB2025, EMBRACE (via LIANA), HPMR (via LIANA), ICELLNET v2, LIANA consensus, LRdb, NicheNet v1, NicheNet v2, OmniPath ligrecextra, Qiao 2014, Ramilowski 2015, connectomeDB2020, iTALK; secreted ligand; literature supported; stimulation; PMID 12527360, 16563432
2. NTRK1 (High affinity nerve growth factor receptor): listed by CellPhoneDB (via LIANA), LIANA consensus, NicheNet v1; predicted
3. ATP5B: listed by NicheNet v1; predicted
4. CRY1 (Cryptochrome-1): listed by Qiao 2014
5. DLG4 (MAGUK scaffold protein DLG4): listed by NicheNet v1; predicted
6. FKBP1B (Peptidyl-prolyl cis-trans isomerase FKBP1B): listed by NicheNet v1; predicted
7. MCC (Colorectal mutant cancer protein): listed by Qiao 2014
8. STRAP (Serine-threonine kinase receptor-associated protein): listed by Qiao 2014
9. TFRC (Transferrin receptor protein 1): listed by Qiao 2014

Ligand: GPI
Protein name: Glucose-6-phosphate isomerase